Alpha-beta T cell receptor complex, TRBC1 variant
Organism: Homo sapiens
Complex Portal accession: CPX-6581
Also called: TR-CD3 complex; TRC; TCR-CD3 complex
Assembly: Heterooctamer

Antigen-specific receptor on the cell surface of T lymphocytes essential to the immune response. Recognises peptide-major histocompatibility complexes (pMHC) that are displayed by antigen presenting cells, a prerequisite for efficient T cell adaptive immunity against pathogens. Each TCR possesses unique antigen specificity, determined by the antigen binding site created by the variable regions of the alpha and beta subunits (TRAC, TRBC1). Binding of alpha-beta subunits to the antigen bound to MHC initiates TCR clustering on the cell surface. Downstream signalling is activate by LCK (P06239) which phosphorylates the cytoplasmic immunoreceptor tyrosine-based activation motifs (ITAMs) of subunits CD3G, CD3D, CD3E and CD247. As antigens only bind to the extracellular domains of the alpha and beta subunits and they do not possess ITAMs the TCR-pMHC-binding information is probably relayed via the ITAMs of the cytoplasmic tails of the CD3 subunits.

Properties: The alpha and beta subunits both contain extracellular constant and variable domains; the variable domains, with three hypervariable regions, are omitted from this entry as they are unique to each T cell. While all subunits have a single transmembrane domain and protrude into both the extracellular and cytoplasmic space, TRAC and TRBC1 contain very short cytoplasmic tails and CD247 a very short extracellular domain. The complex consists of 4 internal dimers: TCRalpha-beta (TRAC-TRBC1), CD3delta-epsilon (CD3D-CD3E), CD3gamma-epsilon (CD3G-CD3E) and the CD3zeta homodimer (CD247). The overall structure of the TCR-CD3 complex is shaped like an ice cream cone with an extracellular portion protruding from the plasma membrane. The TCR constant alpha and beta domains and the extracellular domains of CD3 gamma-epsilon and CD3delta-epsilon are arranged with an approximate three-fold symmetry, constituting the middle section of the complex. The TCR alpha and beta variable domains protrude out of the plane defined by this middle section and are positioned most distal to the plasma membrane. The transmembrane segment of the complex contains eight helices, which form a helix-bundle-like structure with the two transmembrane helices of TCR alpha and beta at the centre.

Gene Ontology: plasma membrane (GO:0005886); adaptive immune response (GO:0002250); T cell receptor signaling pathway (GO:0050852); antigen binding (GO:0003823); alpha-beta T cell activation (GO:0046631); MHC class II receptor activity (GO:0032395); MHC class Ib receptor activity (GO:0032394); MHC class I receptor activity (GO:0032393); alpha-beta T cell receptor complex (GO:0042105)

Components:
TRAC (T cell receptor alpha chain constant, UniProt P01848), 1 copy
TRBC1 (T cell receptor beta constant 1, UniProt P01850), 1 copy
CD3D (T-cell surface glycoprotein CD3 delta chain, UniProt P04234), 1 copy
CD3E (T-cell surface glycoprotein CD3 epsilon chain, UniProt P07766), 2 copies
CD3G (T-cell surface glycoprotein CD3 gamma chain, UniProt P09693), 1 copy
CD247 (T-cell surface glycoprotein CD3 zeta chain, UniProt P20963), 2 copies

Disease: TCR-alpha-beta-positive T-cell deficiency [MONDO:0014160]: a primary immunodeficiency disorder manifesting with recurrent respiratory infections, candidiasis, diarrhea, and failure to thrive. Patients show a clear predisposition to herpes viral infections, and features of immune dysregulation, including hypereosinophilia, vitiligo, and alopecia areata. Other features include lymphadenopathy and hepatosplenomegaly. CD3+ T-cells express TCR- gamma; delta, but little or no TCR-alpha; beta.
Reactome: R-HSA-203493
PDB structures: 1xiw
Evidence: biological system reconstruction evidence based on paralogy evidence used in manual assertion (ECO:0005546)
References: PMID 31461748, PMID 29789755